Decrease, Leaf cell mitosis
Key event 1478, AOP-Wiki

Level of organisation: Tissue
Upstream events: Mitochondrial ATP production, decreased
Downstream events: Decrease, Leaf development

Part of:
- Reduction in photophosphorylation leading to growth inhibition in aquatic plants (AOP 245, as key event)